PAX2 (Homo sapiens): relations recorded in Comparative Toxicogenomics Database
Pathway Commons computed the links between genes from records about chemicals. Many just mean that two genes share a chemical or a treatment in the cited papers.

PAX2 has its expression controlled by NOG [PMID 27188386].
PAX2 is affected by 2,3,7,8-tetrachlorodibenzodioxine [PMID 21296121]; Aflatoxin B2 alpha [PMID 30157460]; aristolochic acid A [PMID 33212167]; benzo[a]pyrene [PMID 27901495, 30157460]; benzo[e]pyrene [PMID 30157460]; bisphenol A [PMID 31601247]; cadmium atom [PMID 21120746, 24376830]; dorsomorphin [PMID 27188386]; entinostat [PMID 26272509, 27188386]; fulvestrant [PMID 31601247]; lead(0) [PMID 28903495]; methapyrilene [PMID 30157460]; panobinostat [PMID 26272509, 27188386]; pesticide [PMID 29459480]; testosterone [PMID 33359661]; trichostatin A [PMID 24935251]; valproic acid [PMID 25979313, 29154799].